Inf2: innate immunity interactions
Curated in InnateDB. Organism: Mus musculus.

- Inf2 interacts with Tal1 (physical association; Inf2 dna). chromatin immunoprecipitation assay, hematopoietic progenitor cell, hematopoietic cell line, PMID 19346495